Alkaloid biosynthesis in Papaver bracteatum (Great scarlet poppy)

Class: Alkaloid biosynthesis

Member: (S)-tetrahydroprotoberberine N-methyltransferase 1, gene TNMT1, UniProt C3SBU5, EC 2.1.1.-
  (S)-stylopine + S-adenosyl-L-methionine = (S)-cis-N-methylstylopine + S-adenosyl-L-homocysteine [RHEA:75975] PMID:19624470
  (S)-tetrahydropalmatine + S-adenosyl-L-methionine = (S)-cis-N-methyltetrahydropalmatine + S-adenosyl-L-homocysteine [RHEA:76047] PMID:19624470
  Location: Cytoplasm
  Evidence for the pathway: experimental (PMID:19624470)
Member: Probable (S)-tetrahydroprotoberberine N-methyltransferase 2, gene TNMT2, UniProt C3SBU4, EC 2.1.1.-
  (S)-stylopine + S-adenosyl-L-methionine = (S)-cis-N-methylstylopine + S-adenosyl-L-homocysteine [RHEA:75975]
  (S)-tetrahydropalmatine + S-adenosyl-L-methionine = (S)-cis-N-methyltetrahydropalmatine + S-adenosyl-L-homocysteine [RHEA:76047]
  Location: Cytoplasm
  Evidence for the pathway: by similarity
